Pathway: AMP biosynthesis via salvage pathway
Organism: Desulfosudis oleivorans (strain DSM 6200 / JCM 39069 / Hxd3) (Desulfococcus oleovorans)

Class: Purine metabolism

Sub-pathway: AMP from ADP
Step 1 of 1: Adenylate kinase, gene adk (Dole_0469), UniProt A8ZTL5, EC 2.7.4.3
  AMP + ATP = 2 ADP [RHEA:12973]
  Location: Cytoplasm
  Function: Catalyzes the reversible transfer of the terminal phosphate group between ATP and AMP. Plays an important role in cellular energy homeostasis and in adenine nucleotide metabolism.
  Evidence for the pathway: by sequence model

Sub-pathway: AMP from adenine
Step 1 of 1: Adenine phosphoribosyltransferase, gene apt (Dole_2619), UniProt A8ZWU1, EC 2.4.2.7
  AMP + diphosphate = 5-phospho-alpha-D-ribose 1-diphosphate + adenine [RHEA:16609]
  Location: Cytoplasm
  Function: Catalyzes a salvage reaction resulting in the formation of AMP, that is energically less costly than de novo synthesis.
  Evidence for the pathway: by sequence model
